Drug: Acetrizoic acid
KEGG drug D02457

Properties:
  Formula: C9H6I3NO3
  Exact mass: 556.7482
  Mol weight: 556.86

Efficacy:
  Diagnostic aid (contrast medium)

Interactions:
  DDI search

Classification:
  Anatomical Therapeutic Chemical (ATC) classification > V VARIOUS > V08 CONTRAST MEDIA > V08A X-RAY CONTRAST MEDIA, IODINATED > V08AA Watersoluble, nephrotropic, high osmolar X-ray contrast media > V08AA07 Acetrizoic acid

Comment:
  Same as: C14164
  ATC code: V08AA07

Cross-references:
  CAS: 85-36-9
  PubChem: 7849514
  ChEBI: 34521
  LigandBox: D02457
  NIKKAJI: J4.917D
